# prospero homeobox 1
KEGG ortholog K20211
Symbol: PROX1

Pathways:
- MAPK signaling pathway - fly (map04013)

Functional classification:
- KEGG Orthology (KO) > Brite Hierarchies > Protein families: genetic information processing > Transcription factors
- Transcription factors > Eukaryotic type > Helix-turn-helix > Homeo domain PROS

Genes in model organisms:
- Homo sapiens (human): PROX1
- Mus musculus (house mouse): Prox1
- Drosophila melanogaster (fruit fly): pros
- Caenorhabditis elegans (nematode): pros-1
- Rattus norvegicus (rat): Prox1
- Danio rerio (zebrafish): prox1a

References:
- Zinovieva RD et al. Structure and chromosomal localization of the human homeobox gene Prox 1. Genomics 35:517-22 (1996) PMID:8812486
- Takeda Y and Jetten AM. Prospero-related homeobox 1 (Prox1) functions as a novel modulator of retinoic acid-related orphan receptors alpha- and gamma-mediated transactivation. Nucleic Acids Res 41:6992-7008 (2013) doi:10.1093/nar/gkt447
